EC 4.1.1.28: aromatic-L-amino-acid decarboxylase

Reaction catalysed:
- L-dopa + H(+) = dopamine + CO2
- 5-hydroxy-L-tryptophan + H(+) = serotonin + CO2
Other names: 5-hydroxytryptophan decarboxylase; aromatic amino acid decarboxylase; DOPA decarboxylase; hydroxytryptophan decarboxylase; L-DOPA decarboxylase; tryptophan decarboxylase
Comments:
- Also acts on other aromatic L-amino acids, including L-tryptophan.
- Formerly EC 4.1.1.26 and EC 4.1.1.27.
Class: Lyases (EC 4.-.-.-) > Carbon-carbon lyases (EC 4.1.-.-) > Carboxy-lyases (EC 4.1.1.-)
Rhea reactions: L-dopa + H(+) = dopamine + CO2 (RHEA:12272); 5-hydroxy-L-tryptophan + H(+) = serotonin + CO2 (RHEA:18533); L-tryptophan + H(+) = tryptamine + CO2 (RHEA:30339)
Cofactors recorded on its proteins: pyridoxal 5'-phosphate (19)
Pathways recorded on its proteins:
- Catecholamine biosynthesis; dopamine biosynthesis; dopamine from L-tyrosine (7)
- Aromatic compound metabolism (1)
- Alkaloid biosynthesis (1)

Swiss-Prot proteins (19 in 16 organisms):
- Bacillus atrophaeus: I0DFJ0
- Bos taurus (Bovine): DDC (P27718)
- Caenorhabditis elegans: hdl-1 (P34751)
- Catharanthus roseus (Madagascar periwinkle) (Vinca rosea): TDC (P17770)
- Cavia porcellus (Guinea pig): DDC (P22781)
- Drosophila lebanonensis (Fruit fly) (Scaptodrosophila lebanonensis): Ddc (O96571)
- Drosophila melanogaster (Fruit fly): Ddc (P05031)
- Drosophila simulans (Fruit fly): Ddc (O96567)
- Homo sapiens (Human): DDC (P20711)
- Lophophora williamsii (Peyote) (Echinocactus williamsii): TyDC2 (A0AA51Z3J4)
- Manduca sexta (Tobacco hawkmoth) (Tobacco hornworm): Ddc (P48861)
- Mus musculus (Mouse): Ddc (O88533)
- Oryza sativa subsp. japonica (Rice): TDC1 (Q6ZJK7)
- Papaver somniferum (Opium poppy): TYDC1 (P54768), TYDC2 (P54769), TYDC3 (P54770), TYDC5 (P54771)
- Rattus norvegicus (Rat): Ddc (P14173)
- Sus scrofa (Pig): DDC (P80041)
